Organism: Homo sapiens
Source: miRTarBase
Content: experimentally tested microRNA to target interactions; genes are those of the organism named

Weak evidence from HITS-CLIP, PMID 19536157 (2):
PEA15, RHOH

Weak evidence from HITS-CLIP, PMID 23313552 (9):
- CPS1 (carbamoyl-phosphate synthase 1)
- HIF1A (hypoxia inducible factor 1 subunit alpha)
- HIPK3 (homeodomain interacting protein kinase 3)
- MINK1 (misshapen like kinase 1)
- MYPN (myopalladin)
- RBMXL1 (RBMX like 1)
- SFT2D2 (SFT2 domain containing 2)
- THAP6 (THAP domain containing 6)
- THEM4 (thioesterase superfamily member 4)

Weak evidence from HITS-CLIP, PMID 23706177 (1):
GJD3

Weak evidence from HITS-CLIP, PMID 23824327 (14):
CDIN1, USP32, LIAS, OSTM1, HYCC2, KCNK10, MEMO1, SH3KBP1, BRI3BP, FAXC, CBX8, PAK6, KIAA0232, APPL1

Weak evidence from HITS-CLIP, PMID 24906430 (1):
PRKCB

Weak evidence from HITS-CLIP, PMID 28735896 (2):
CPE PFKFB3

Weak evidence from PAR-CLIP, HITS-CLIP, PMID 21572407 (2):
USP48, CERCAM

Weak evidence from PAR-CLIP, PMID 20371350 (34):
- F2R (coagulation factor II thrombin receptor)
- SMG1 (SMG1 nonsense mediated mRNA decay associated PI3K related kinase)
- CAV1 (caveolin 1)
- CCDC71L (coiled-coil domain containing 71 like)
- GPR137B (G protein-coupled receptor 137B)
- YTHDF3 (YTH N6-methyladenosine RNA binding protein F3)
- NUS1 (NUS1 dehydrodolichyl diphosphate synthase subunit)
- NKIRAS1 (NFKB inhibitor interacting Ras like 1)
- EIF4A2 (eukaryotic translation initiation factor 4A2)
- HAUS8 (HAUS augmin like complex subunit 8)
- ITGB1 (integrin subunit beta 1)
- ZNF714 (zinc finger protein 714)
- C18orf32 (chromosome 18 open reading frame 32)
- MIMS1 (mitochondrial inner membrane structural 1)
- TXNIP (thioredoxin interacting protein)
- RBM12B (RNA binding motif protein 12B)
- CRK (CRK proto-oncogene, adaptor protein)
- AKAP17A (A-kinase anchoring protein 17A)
- DGAT2 (diacylglycerol O-acyltransferase 2)
- DSPP (dentin sialophosphoprotein)
- LIMA1 (LIM domain and actin binding 1)
- CEP43 (centrosomal protein 43)
- HMGB2 (high mobility group box 2)
- TRIM27 (tripartite motif containing 27)
- RPL17-C18orf32 (RPL17-C18orf32 readthrough)
- LRP12 (LDL receptor related protein 12)
- KCNB1 (potassium voltage-gated channel subfamily B member 1)
- RUNX3 (RUNX family transcription factor 3)
- SNAP47 (synaptosome associated protein 47)
- ZBTB37 (zinc finger and BTB domain containing 37)
- LRPAP1 (LDL receptor related protein associated protein 1)
- CKAP2 (cytoskeleton associated protein 2)
- DESI1 (desumoylating isopeptidase 1)
- RPRD2 (regulation of nuclear pre-mRNA domain containing 2)

Weak evidence from PAR-CLIP, PMID 21572407 (74):
EFCAB14, SAMD8, RHOC, OCLN, CXCL10, RAP2C, SAMD12, ENPP5, KLHL15, ULK1, PLRG1, FMNL2, ADAMTS9, RGMB, PHAF1, RLIM, UBXN2A, ZCCHC2, GDF11, RPF2, PEX2, MED17, FOXJ2, SLC25A46, IFNGR1,
LUZP2, PTPDC1, DNAJC28, GLO1, TPRG1L, DYRK2, SLC5A3, ISOC1, SCD, EPHA4, TRAPPC2, RPS15A, SIK1, PVR, TAF6, H2BC5, PLS1, PAFAH1B2, ATXN1, MAPK1, FOXC1, FCF1, ZNF805, TNFRSF21, EIF3H,
ZBTB18, SH3GLB1, F2RL3, EGLN3, XIAP, CBX1, RAB39B, CAMLG, RAB4A, YWHAZ, TMEM200C, PRICKLE2, ADAR, ARSJ, WDR13, RPS6KA5, SIPA1L2, RRN3, CLIC4, FOXJ3, FJX1, RUFY2, TNKS2, ZC3HAV1

Weak evidence from PAR-CLIP, PMID 22012620 (20):
- CLEC12B (C-type lectin domain family 12 member B)
- XIRP2 (xin actin binding repeat containing 2)
- EIF4H (eukaryotic translation initiation factor 4H)
- ZNF264 (zinc finger protein 264)
- FNBP1L (formin binding protein 1 like)
- KMT5B (lysine methyltransferase 5B)
- CAPRIN2 (caprin family member 2)
- H1-0 (H1.0 linker histone)
- U2SURP (U2 snRNP associated SURP domain containing)
- SERF1B (small EDRK-rich factor 1B)
- STC2 (stanniocalcin 2)
- ELAVL2 (ELAV like RNA binding protein 2)
- RTTN (rotatin)
- SERF1A (small EDRK-rich factor 1A)
- TBL1XR1 (TBL1X/Y related 1)
- RNASEH1 (ribonuclease H1)
- MTPAP (mitochondrial poly(A) polymerase)
- TGFBR2 (transforming growth factor beta receptor 2)
- ZNF93 (zinc finger protein 93)
- DNAJC10 (DnaJ heat shock protein family (Hsp40) member C10)

Weak evidence from PAR-CLIP, PMID 22100165 (14):
- GLIS3 (GLIS family zinc finger 3)
- LLPH (LLP homolog, long-term synaptic facilitation factor)
- NPNT (nephronectin)
- NRIP3 (nuclear receptor interacting protein 3)
- NUP42 (nucleoporin 42)
- SREK1IP1 (SREK1 interacting protein 1)
- SRSF11 (serine and arginine rich splicing factor 11)
- TBC1D8 (TBC1 domain family member 8)
- TMEM9B (TMEM9 domain family member B)
- TP53INP1 (tumor protein p53 inducible nuclear protein 1)
- TSR1 (TSR1 ribosome maturation factor)
- WDR77 (WD repeat domain 77)
- WNK3 (WNK lysine deficient protein kinase 3)
- ZNF623 (zinc finger protein 623)

Weak evidence from PAR-CLIP, PMID 22291592 (4):
ABHD17B FEM1C TENT5A TRIM31

Weak evidence from PAR-CLIP, PMID 23446348 (47):
EPS15L1, REST, COX19, ACTR2, CENPQ, DCK, MSANTD4, C9orf40, ANKRD52, ENO4, CRLF3, SP4, ZNF850, FOXK2, BTG3, USF3, ITM2C, DENND11, TMEM242, ZNF780A, SRSF2, NIPA1, FZD9, GINS4, LZIC,
BTF3L4, RAP1B, MARCHF6, NIBAN1, ACVR1B, KIF23, NACC2, CD59, RAB11FIP1, SEPTIN2, SGMS2, DNTTIP2, BNIP2, CEP97, LAPTM4B, KLHL36, PCBP2, MDM2, NARS1, PFKP, NAGK, GRB10

Weak evidence from PAR-CLIP, PMID 23592263 (73):
- AKAP11 (A-kinase anchoring protein 11)
- AKR7A2 (aldo-keto reductase family 7 member A2)
- ANKH (ANKH inorganic pyrophosphate transport regulator)
- ANKRD11 (ankyrin repeat domain 11)
- ANKRD33B (ankyrin repeat domain 33B)
- APEX1 (apurinic/apyrimidinic endodeoxyribonuclease 1)
- ATL3 (atlastin GTPase 3)
- ATP6V0B (ATPase H+ transporting V0 subunit b)
- ATXN7L3B (ataxin 7 like 3B)
- B2M (beta-2-microglobulin)
- BCL2L11 (BCL2 like 11)
- BMP2 (bone morphogenetic protein 2)
- BTG2 (BTG anti-proliferation factor 2)
- BZW1 (basic leucine zipper and W2 domains 1)
- CAPN15 (calpain 15)
- CCND1 (cyclin D1)
- CD55 (CD55 molecule (Cromer blood group))
- CHSY1 (chondroitin sulfate synthase 1)
- CNOT6L (CCR4-NOT transcription complex subunit 6 like)
- COIL (coilin)
- CRCP (CGRP receptor component)
- DCAF8 (DDB1 and CUL4 associated factor 8)
- DUSP2 (dual specificity phosphatase 2)
- EMSY (EMSY transcriptional repressor, BRCA2 interacting)
- ERGIC2 (ERGIC and golgi 2)
- F3 (coagulation factor III, tissue factor)
- FBXL5 (F-box and leucine rich repeat protein 5)
- FEM1B (fem-1 homolog B)
- G2E3 (G2/M-phase specific E3 ubiquitin protein ligase)
- HBP1 (HMG-box transcription factor 1)
- HSPA8 (heat shock protein family A (Hsp70) member 8)
- KIAA0513 (KIAA0513)
- KLF6 (KLF transcription factor 6)
- KRT10 (keratin 10)
- LARP1 (La ribonucleoprotein 1, translational regulator)
- MIDN (midnolin)
- MKNK2 (MAPK interacting serine/threonine kinase 2)
- MYLIP (myosin regulatory light chain interacting protein)
- NEDD9 (neural precursor cell expressed, developmentally down-regulated 9)
- NFAT5 (nuclear factor of activated T cells 5)
- NIN (ninein)
- NPAT (nuclear protein, coactivator of histone transcription)
- NUFIP2 (nuclear FMR1 interacting protein 2)
- POFUT3 (protein O-fucosyltransferase 3)
- POU2F1 (POU class 2 homeobox 1)
- PPP1R15B (protein phosphatase 1 regulatory subunit 15B)
- PRXL2C (peroxiredoxin like 2C)
- PTP4A1 (protein tyrosine phosphatase 4A1)
- PURB (purine rich element binding protein B)
- PXK (PX domain containing serine/threonine kinase like)
- RAB5B (RAB5B, member RAS oncogene family)
- RBPJ (recombination signal binding protein for immunoglobulin kappa J region)
- RRAS2 (RAS related 2)
- RRM2 (ribonucleotide reductase regulatory subunit M2)
- S100A11 (S100 calcium binding protein A11)
- SEMA7A (semaphorin 7A (JohnMiltonHagen blood group))
- SGPL1 (sphingosine-1-phosphate lyase 1)
- SLC22A23 (solute carrier family 22 member 23)
- SMIM13 (small integral membrane protein 13)
- SPAM1 (sperm adhesion molecule 1)
- STMN1 (stathmin 1)
- TFAM (transcription factor A, mitochondrial)
- THBS1 (thrombospondin 1)
- TMEM64 (transmembrane protein 64)
- TPM4 (tropomyosin 4)
- TRIP10 (thyroid hormone receptor interactor 10)
- UGCG (UDP-glucose ceramide glucosyltransferase)
- ZBTB33 (zinc finger and BTB domain containing 33)
- ZFYVE21 (zinc finger FYVE-type containing 21)
- ZFYVE26 (zinc finger FYVE-type containing 26)
- ZFYVE9 (zinc finger FYVE-type containing 9)
- ZNF3 (zinc finger protein 3)
- ZNFX1 (zinc finger NFX1-type containing 1)

Weak evidence from PAR-CLIP, PMID 24398324 (7):
TMEM127 KIAA1191 GATA6 PTPN4 MAPRE3 GIGYF1 IGF1R

Weak evidence from PAR-CLIP, PMID 26701625 (3):
COL1A1, FOXK1, SATB2

Weak evidence from PAR-CLIP, PMID 27292025 (13):
ARL5A CCDC198 DSEL EVC GLB1L3 HCCS IRAK2 MDM4 NCLN NR3C1 PMAIP1 SESN1 ZNF716

microRNA: hsa-miR-3609
